Organism: Homo sapiens
Source: PhosphoSitePlus regulatory sites

Modified sites with a known effect (1):
- S280 phosphorylation: SRSQASPsEDEETFE | function: molecular association, regulation; intracellular localization | protein binding: PCNA (induced) | note: nuclear localization | PMID 19851886

Protein: TNFAIP1 (TNF alpha induced protein 1)
Protein type: DNA replication; Ubiquitin conjugating system
UniProt: Q13829
